Liu2023 - Acinetobacter baumannii growth inhibition prediction with Deep Learning (BioModels MODEL2405080001)

This model is a Chemprop neural network trained with a growth inhibition dataset. Authors screened ~7,500 molecules for those that inhibited the growth of A. baumannii in vitro. They discovered abaucin, an antibacterial compound with narrow-spectrum activity against A. baumannii.

Model Type: Predictive machine learning model.
Model Relevance: The model predicts the probability of growth inhibition of the bacteria A. Baumannii.
Model Encoded by: Miquel Duran-frigola (Ersilia)
Metadata Submitted in BioModels by: Zainab Ashimiyu-Abdusalam

Implementation of this model code by Ersilia is available here:
https://github.com/ersilia-os/eos3804

Ersilia Logo
Publication: Deep learning-guided discovery of an antibiotic targeting Acinetobacter baumannii. | Gary Liu, Denise B Catacutan, Khushi Rathod, Kyle Swanson, Wengong Jin, Jody C Mohammed, Anush Chiappino-Pepe, Saad A Syed, Meghan Fragis, Kenneth Rachwalski, Jakob Magolan, Michael G Surette, Brian K Coombes, Tommi Jaakkola, Regina Barzilay, James J Collins, Jonathan M Stokes | Nature chemical biology , 11/ 2023 , Volume 19 , Issue 11 , pages: 1342-1350 , PubMed ID: 37231267

Format: Python

Annotations: is (1 statement); BioModels Database MODEL2405080001; isDescribedBy (2 statements); PubMed 37231267; Ersilia Model Hub Ersilia Incorporation URL; hasTaxon (2 statements); hasProperty (15 statements); BioAssay Ontology 80 percent inhibition; BioAssay Ontology quantitative structure activity relationship analysis; Experimental Factor Ontology infectious disease; EDAM Ontology topic_0154; EDAM Ontology topic_3474; Show more...; hasOutput (1 statement); hasDataset (1 statement); NCIt Data Set